# ZNT1-ZNT4 proton-coupled zinc antiporter complex
Type: complex
Organism: Homo sapiens
Identifier: SIGNOR-C687
Members: SLC30A4, SLC30A1

Curated causal relations that act on it:
1. SLC30A1 (Proton-coupled zinc antiporter SLC30A1) is a component of ZNT1-ZNT4 proton-coupled zinc antiporter complex (complex).
  Evidence (PMID 29048339; Homo sapiens): ZNT transporters function as zinc/proton exchangers [19,20], and can form homodimers or heterodimers. This review outlines the functions of ZNT and ZIP transporters in the regulation and function of secretory pathways, in particular, the early secretory pathway, focusing on several recent aspects of the molecular processes underlying the ER stress response, as well as the activation of zinc-requiring ectoenzymes. Zinc transporters also play important roles in secretory granules/vesicles that contain high amounts of zinc, such as insulin granules, synaptic vesicles, and secretory vesicles involved in milk secretion
2. SLC30A4 (Probable proton-coupled zinc antiporter SLC30A4) is a component of ZNT1-ZNT4 proton-coupled zinc antiporter complex (complex).
  Evidence (PMID 29048339; Homo sapiens): ZNT transporters function as zinc/proton exchangers [19,20], and can form homodimers or heterodimers. This review outlines the functions of ZNT and ZIP transporters in the regulation and function of secretory pathways, in particular, the early secretory pathway, focusing on several recent aspects of the molecular processes underlying the ER stress response, as well as the activation of zinc-requiring ectoenzymes. Zinc transporters also play important roles in secretory granules/vesicles that contain high amounts of zinc, such as insulin granules, synaptic vesicles, and secretory vesicles involved in milk secretion